Transcriptomic analysis of Mesoamerican and Andean Phaseolus vulgaris accessions revealed mRNAs and lncRNAs associated with strain selectivity during symbiosis
Transcriptomic analysis of Mesoamerican and Andean Phaseolus vulgaris accessions revealed mRNAs and lncRNAs associated with strain selectivity during symbiosis. Joaquín Clúa, et al. Sci Rep. 2022;12:2614. PMC8850587, F5

Expression analysis of nodulation signaling pathway components in response to different strains of R. etli. The scheme displays the main components of the nodulation signaling pathway triggered by rhizobia inoculation in root cells and their subcellular localization. The Log2 fold change (FC) of those genes that were identified as DEGs is shown as a heat map. Squares on the upper and bottom rows show the expression pattern in NAG12 and Alubia, respectively. From left to right R. etli strains are SC15 and CE3 (nodC-α), 55N1 and 24N1 (nodC-δ). The asterisk (*) indicates that the transcript levels in R. etli inoculated roots were significantly different from those treated with YEM with a p value < 0.05. EPR3 (Phvul.002G059500), SYMRK (Phvul.011G148700), NFR1 (Phvul.008G211200), NFR5 (Phvul.002G025500), RIP (Phvul.008G249800), PUB1 (Phvul.008G222100), NSP2 (Phvul.009G122700), ERN1 (Phvul.001G111800), NIN (Phvul.009G115800), LBD16 (Phvul.001G159300), NF-YA9 (Phvul.007G267100), NF-YA1 (Phvul.001G196800), ENOD40a (Phvul.002G064232), ENOD40b (Phvul.002G064166), VAPIRIN (Phvul.001G113900), CCaMK (Phvul.011G186900), CYCLOPS (Phvul.002G128600).
